# The Vascular Endothelial Growth Factor (VEGF) Family (TC 8.A.245)

Transporter Classification Database family. Class 8: Accessory Factors Involved in Transport; subclass 8.A: Auxiliary transport proteins. 4 transport systems.

8.A.245.1.1  VEGFA of 395 aas with two possible TMSs at residies 50 and 190. It induces permeabilization of blood vessels while preventing the downregulation of KCC2 induced by axotomy in extraocular motoneurons (Capilla-López et al. 2024).
Example: VEGFA of Homo sapiens
Protein: VEGFA (P15692) - Vascular endothelial growth factor A, long form - Homo sapiens (Human) - 1 TMS - Secreted

8.A.245.1.2  Vascular endothelial growth factor B, VEGFB, of 207 aas with 1 N-terminal TMS, and possibly one at residue 60. It is a growth factor for endothelial cells. VEGF-B167 binds heparin and neuropilin-1 whereas the binding to neuropilin-1 of VEGF-B186 is regulated by proteolysis.
Example: VEGFB of Homo sapiens
Protein: VEGFB (P49765) - Vascular endothelial growth factor B - Homo sapiens (Human) - Secreted

8.A.245.1.3  Vascular endothelial growth factor C (4), VEGF4, of 419aas and 1 N-terminal TMS. It is a growth factor active in angiogenesis as well as endothelial cell growth, stimulating their proliferation and migration. It also has effects on the permeability of blood vessels, and may function in angiogenesis of the venous and lymphatic vascular systems during embryogenesis. It also plays a role in the maintenance of differentiated lymphatic endothelium in adults, and binds and activates KDR/VEGFR2 and FLT4/VEGFR3 receptors.
Example: VEGFC of Homo sapiens (P49767) [Animals]
Protein: VEGFC (P49767) - Vascular endothelial growth factor C - Homo sapiens (Human) - Secreted
Structures: 2X1W, 2X1X, 4BSK
Pfam: PF00341

8.A.245.1.4  VEGFD of 354 aas and 1 N-terminal TMS. It binds and activates VEGFR-2 (KDR/FLK1) and VEGFR-3 (FLT4) receptors (Leppänen et al. 2011).
Example: VEGFD of Homo sapiens
Protein: VEGFD (O43915) - Vascular endothelial growth factor D - Homo sapiens (Human) - Secreted